Carboplatin
organism not stated, Comparative Toxicogenomics Database, MeSH D016190

Interactions in context:
- ATP7B protein results in decreased susceptibility to Carboplatin (PMID 12869652)
- ATP7B protein results in increased secretion of Carboplatin (PMID 12869652)
